SCYL1: innate immunity interactions
Curated in InnateDB. Organism: Homo sapiens.

APP physically associates with SCYL1 (physical association). protein array, PMID 21832049